Sema3a (MGI:MGI:107558)
GO-CAM causal activity model. Organism: Mus musculus.

Annotated activities:
- Sema3a has chemorepellent activity; occurs in cervical ganglion; occurs in neuron [PMID 11683995]
- Sema3a has chemorepellent activity; occurs in dorsal root ganglion; occurs in neuron [PMID 11683995, PMID 12435358]
- Sema3a has chemorepellent activity [PMID 15814794]
- Sema3a acts causally upstream of or within negative regulation of axon extension [PMID 12852851]
- Sema3a acts causally upstream of or within negative regulation of axon extension involved in axon guidance [PMID 11683995, PMID 18550718, PMID 7748561, PMID 9753685]
- Sema3a acts causally upstream of or within negative chemotaxis (occurs in dorsal root ganglion) [PMID 11683995]
- Sema3a acts causally upstream of or within axon guidance (occurs in ventricle cardiac muscle) [PMID 17417650]
- Sema3a acts causally upstream of or within axon guidance (occurs in dorsal root ganglion) [PMID 12435358]
- Sema3a acts causally upstream of or within nervous system development [PMID 12591607]
- Sema3a acts causally upstream of or within negative chemotaxis (occurs in cervical ganglion) [PMID 11683995]
- Sema3a acts causally upstream of or within regulation of heart rate [PMID 17417650]
- Sema3a acts causally upstream of or within axon guidance [GO_REF:0000008]
- Sema3a acts causally upstream of or within axonal fasciculation (occurs in vagus ganglion) [PMID 17428830]
- Sema3a acts causally upstream of or within negative regulation of epithelial cell migration [PMID 17626059]
- Sema3a acts causally upstream of or within axon guidance (occurs in lower jaw molar) [PMID 15604101]
- Sema3a acts causally upstream of or within axonal fasciculation (occurs in facial ganglion) [PMID 17428830]
- Sema3a acts causally upstream of or within dendrite morphogenesis [PMID 12372285]
- Sema3a acts causally upstream of or within semaphorin-plexin signaling pathway [PMID 12591607]
- Sema3a acts causally upstream of or within dichotomous subdivision of terminal units involved in salivary gland branching [PMID 17626059]
- Sema3a acts causally upstream of or within axonal fasciculation (occurs in glossopharyngeal ganglion) [PMID 17428830]
- Sema3a acts causally upstream of or within axon guidance (occurs in sympathetic nervous system) [PMID 17417650]
- Sema3a has semaphorin receptor binding; input Nrp1 [PMID 15239958]